UBA3 (ubiquitin-like modifier activating enzyme 3)
Signalling relations curated in SPIKE. Organism: Homo sapiens.

Interacts with: RAD23A [PMID 16712842]; RAD23B [PMID 16712842]; UBE2F (Y2H) [PMID 19549727]; CHD3 (IP) [PMID 16169070]; UBE2M (Y2H) [PMID 15694336, 17145710, 17353931]; NAE1 (Y2H) [PMID 17145710]